L-lysine biosynthesis via DAP pathway in Clostridium perfringens (strain ATCC 13124 / DSM 756 / JCM 1290 / NCIMB 6125 / NCTC 8237 / Type A)

Class: Amino-acid biosynthesis

Sub-pathway: (S)-tetrahydrodipicolinate from L-aspartate
Step 3 of 4: 4-hydroxy-tetrahydrodipicolinate synthase, gene dapA (CPF_2161), UniProt Q0TP55, EC 4.3.3.7
  L-aspartate 4-semialdehyde + pyruvate = (2S,4S)-4-hydroxy-2,3,4,5-tetrahydrodipicolinate + H2O + H(+) [RHEA:34171]
  Location: Cytoplasm
  Evidence for the pathway: by sequence model
Step 4 of 4: 4-hydroxy-tetrahydrodipicolinate reductase, gene dapB (CPF_2162), UniProt Q0TP54, EC 1.17.1.8
  (S)-2,3,4,5-tetrahydrodipicolinate + NAD(+) + H2O = (2S,4S)-4-hydroxy-2,3,4,5-tetrahydrodipicolinate + NADH + H(+) [RHEA:35323]
  (S)-2,3,4,5-tetrahydrodipicolinate + NADP(+) + H2O = (2S,4S)-4-hydroxy-2,3,4,5-tetrahydrodipicolinate + NADPH + H(+) [RHEA:35331]
  Location: Cytoplasm
  Evidence for the pathway: by sequence model

Sub-pathway: LL-2,6-diaminopimelate from (S)-tetrahydrodipicolinate (acetylase route)
Step 1 of 3: 2,3,4,5-tetrahydropyridine-2,6-dicarboxylate N-acetyltransferase, gene dapH (CPF_2165), UniProt Q0TP51, EC 2.3.1.89
  (S)-2,3,4,5-tetrahydrodipicolinate + acetyl-CoA + H2O = L-2-acetamido-6-oxoheptanedioate + CoA [RHEA:13085]
  Function: Catalyzes the transfer of an acetyl group from acetyl-CoA to tetrahydrodipicolinate.
  Evidence for the pathway: by sequence model
